EC 3.1.1.59: juvenile-hormone esterase

Other names: JH esterase; methyl-(2E,6E)-(10R,11S)-10,11-epoxy-3,7,11-trimethyltrideca-2,6-dienoate acylhydrolase
Class: Hydrolases (EC 3.-.-.-) > Acting on ester bonds (EC 3.1.-.-) > Carboxylic ester hydrolases (EC 3.1.1.-)
Reaction catalysed:
- juvenile hormone I + H2O = juvenile hormone I carboxylate + methanol + H(+)
- juvenile hormone III + H2O = juvenile hormone III carboxylate + methanol + H(+)
Rhea reactions: juvenile hormone II + H2O = juvenile hormone II carboxylate + methanol + H(+) (RHEA:16393); juvenile hormone III + H2O = juvenile hormone III carboxylate + methanol + H(+) (RHEA:46912); juvenile hormone I + H2O = juvenile hormone I carboxylate + methanol + H(+) (RHEA:46916)
Comments:
- Demethylates the insect juvenile hormones, JH1 and JH3, but does not hydrolyze the analogous ethyl or isopropyl esters.

Swiss-Prot proteins (5 in 4 organisms):
- Heliothis virescens (Tobacco budworm moth): P12992
- Manduca sexta (Tobacco hawkmoth) (Tobacco hornworm): P19985
- Tribolium castaneum (Red flour beetle): Tcjhe (D6WMZ8)
- Trichoplusia ni (Cabbage looper): P30809, P30810
